heptaprenyl diphosphate synthase
Rhea reaction RHEA:27794

Enzyme classification: EC 2.5.1.30, heptaprenyl diphosphate synthase
Equation: 4 isopentenyl diphosphate + (2E,6E)-farnesyl diphosphate = all-trans-heptaprenyl diphosphate + 4 diphosphate
Left side:
- 4 x isopentenyl diphosphate [isopentenyl diphosphate(3−)]: CHEBI:128769; formula C5H9O7P2, charge -3; SMILES C=C(C)CCOP(=O)([O-])OP(=O)([O-])[O-]
- (2E,6E)-farnesyl diphosphate [2-trans,6-trans-farnesyl diphosphate(3−)]: CHEBI:175763; formula C15H25O7P2, charge -3; SMILES CC(C)=CCC/C(C)=C/CC/C(C)=C/COP(=O)([O-])OP(=O)([O-])[O-]
Right side:
- all-trans-heptaprenyl diphosphate [all-trans-heptaprenyl diphosphate(3−)]: CHEBI:58206; formula C35H57O7P2, charge -3; SMILES CC(C)=CCC/C(C)=C/CC/C(C)=C/CC/C(C)=C/CC/C(C)=C/CC/C(C)=C/CC/C(C)=C/COP(=O)([O-])OP(=O)([O-])[O-]
- 4 x diphosphate [diphosphate(3−)]: CHEBI:33019; formula HO7P2, charge -3; SMILES O=P([O-])([O-])OP(=O)([O-])O
Reaction SMILES (left to right): C=C(C)CCOP(=O)([O-])OP(=O)([O-])[O-].C=C(C)CCOP(=O)([O-])OP(=O)([O-])[O-].C=C(C)CCOP(=O)([O-])OP(=O)([O-])[O-].C=C(C)CCOP(=O)([O-])OP(=O)([O-])[O-].CC(C)=CCC/C(C)=C/CC/C(C)=C/COP(=O)([O-])OP(=O)([O-])[O-]>>CC(C)=CCC/C(C)=C/CC/C(C)=C/CC/C(C)=C/CC/C(C)=C/CC/C(C)=C/CC/C(C)=C/COP(=O)([O-])OP(=O)([O-])[O-].O=P([O-])([O-])OP(=O)([O-])O.O=P([O-])([O-])OP(=O)([O-])O.O=P([O-])([O-])OP(=O)([O-])O.O=P([O-])([O-])OP(=O)([O-])O
Status: approved, chemically balanced.
Gene Ontology function: GO:0000010 heptaprenyl diphosphate synthase activity
Cross-references: MetaCyc TRANS-HEXAPRENYLTRANSTRANSFERASE-RXN; KEGG R09247

Enzymes curated in Swiss-Prot (4 proteins, 2 organisms):
- Bacillus subtilis (strain 168): hepS, Heptaprenyl diphosphate synthase component 1 (P31112); hepT, Heptaprenyl diphosphate synthase component 2 (P31114)
- Geobacillus stearothermophilus (Bacillus stearothermophilus): hepS, Heptaprenyl diphosphate synthase component 1 (P55784); hepT, Heptaprenyl diphosphate synthase component 2 (P55785)

Literature: PMID:10545188, PMID:9748348, PMID:17117872, PMID:9023232
